Pathway figure: Effect of micro/nano-sheet array structures on the osteo-immunomodulation of macrophages
Paper: Effect of micro/nano-sheet array structures on the osteo-immunomodulation of macrophages. Xinhui Zheng, et al. Regen Biomater. 2022;9:rbac075. PMC9580515, F5
Automatic matches of the figure's words to Homo sapiens gene names (unchecked): STAT3, STAT6, CD47, MTOR
Automatic matches of the figure's words to Mus musculus gene names (unchecked): ti, ap, Stat3, Stat6, Cd47, Mtor

Caption: The integrin-related signaling pathway mediates the immune response and the osteogenesis between macrophages and mBMSCs on sample surfaces.
